Collagen I (alpha 1, alpha 1, alpha 2) (Collagen I (alpha 1, alpha 1, alpha 2) [plasma membrane])
Signalling relations curated in SPIKE. Organism: Homo sapiens.
Generated from Reactome Collagen_I__alpha_1__alpha_1__alpha_2___plasma_membrane_1

- Complex with members: COL1A2, COL1A1